Organism: Homo sapiens

Regulation collected from pathway and interaction resources:
HIC1 (Hypermethylated in cancer 1 protein) acts on [this gene product] [SPIKE; PMID 16690027]
Signalling regulators without a cited paper, each inhibits [this gene product]: TGFB1 [Wang]
FOSB+JUN complex induces transcription of [this gene product] [ExTRI, NTNU.Curated, TRRUST; PMID 10753873, 10871606, 12670924]
FOSB+JUNB complex induces transcription of [this gene product] [ExTRI, NTNU.Curated, TRRUST; PMID 10753873, 10871606, 12670924]
FOSB+JUND complex induces transcription of [this gene product] [ExTRI, NTNU.Curated, TRRUST; PMID 10753873, 10871606, 12670924]
FOSL1+JUN complex induces transcription of [this gene product] [ExTRI, NTNU.Curated, TRRUST; PMID 10753873, 10871606, 12670924]
FOSL1+JUNB complex induces transcription of [this gene product] [ExTRI, NTNU.Curated, TRRUST; PMID 10753873, 10871606, 12670924]
FOSL1+JUND complex induces transcription of [this gene product] [ExTRI, NTNU.Curated, TRRUST; PMID 10753873, 10871606, 12670924]
FOSL2+JUN complex induces transcription of [this gene product] [ExTRI, NTNU.Curated, TRRUST; PMID 10753873, 10871606, 12670924]
FOSL2+JUNB complex induces transcription of [this gene product] [ExTRI, NTNU.Curated, TRRUST; PMID 10753873, 10871606, 12670924]
FOSL2+JUND complex induces transcription of [this gene product] [ExTRI, NTNU.Curated, TRRUST; PMID 10753873, 10871606, 12670924]
FOS+JUN complex induces transcription of [this gene product] [ExTRI, NTNU.Curated, TRRUST; PMID 10753873, 10871606, 12670924]
FOS+JUNB complex induces transcription of [this gene product] [ExTRI, NTNU.Curated, TRRUST; PMID 10753873, 10871606, 12670924]
FOS+JUND complex induces transcription of [this gene product] [ExTRI, NTNU.Curated, TRRUST; PMID 10753873, 10871606, 12670924]
JUN complex induces transcription of [this gene product] [ExTRI, NTNU.Curated, TRRUST; PMID 10753873, 10871606, 12670924]
JUN (Transcription factor Jun) induces transcription of [this gene product] [NTNU.Curated, RegNetwork, TRED, DoRothEA confidence D; PMID 10753873, 10871606, 12670924]
JUNB complex induces transcription of [this gene product] [ExTRI, NTNU.Curated, TRRUST; PMID 10753873, 10871606, 12670924]
JUNB+JUND complex induces transcription of [this gene product] [ExTRI, NTNU.Curated, TRRUST; PMID 10753873, 10871606, 12670924]
JUND complex induces transcription of [this gene product] [ExTRI, NTNU.Curated, TRRUST; PMID 10753873, 10871606, 12670924]
JUN+JUNB complex induces transcription of [this gene product] [ExTRI, NTNU.Curated, TRRUST; PMID 10753873, 10871606, 12670924]
JUN+JUND complex induces transcription of [this gene product] [ExTRI, NTNU.Curated, TRRUST; PMID 10753873, 10871606, 12670924]
KLF5 (Krueppel-like factor 5) induces transcription of [this gene product] [ARACNe-GTEx, ExTRI, TRRUST, DoRothEA confidence A; PMID 19668233, 20484041, 22632819]
HIC1 (Hypermethylated in cancer 1 protein) induces transcription of [this gene product] [ExTRI, TFe, DoRothEA confidence A; PMID 16690027, 19525223]
CREB3L1 (Cyclic AMP-responsive element-binding protein 3-like protein 1) represses transcription of [this gene product] [GOA; PMID 27121396]
ETS1 (Protein C-ets-1) induces transcription of [this gene product] [RegNetwork, TRED, TRRUST, DoRothEA confidence A; PMID 9668098]
FOS (Protein c-Fos) induces transcription of [this gene product] [ExTRI, NTNU.Curated, TRRUST, DoRothEA confidence D; PMID 10753873]
JUND (Transcription factor JunD) induces transcription of [this gene product] [ExTRI, NTNU.Curated, TRRUST, DoRothEA confidence D; PMID 10753873]
RARA (Retinoic acid receptor alpha) induces transcription of [this gene product] [ExTRI, TRRUST, DoRothEA confidence D; PMID 11077050]
SP1 (Transcription factor Sp1) induces transcription of [this gene product] [ExTRI, TRRUST, DoRothEA confidence D; PMID 10871606]
hsa-miR-6887-5p targets the mRNA of [this gene product] [miRTarBase; PMID 32185608]
Binding partners, no direction known: FGF2 [HINT, HPRD, IntAct, Lit-BM-17, SPIKE; PMID 11509569, 16257968, 16713569]; FIBP [HPRD, SPIKE; PMID 11509569, 16713569]; HSPG2 [HPRD, Lit-BM-17, SPIKE; PMID 11148217, 16713569]; UBQLN4 [HPRD, SPIKE; PMID 16713569]

Intercellular roles and location: ecm, extracellular, ligand regulator, plasma membrane, secreted

Target: FGFBP1
Identifier: Q14512
Protein name: Fibroblast growth factor-binding protein 1